# Clec2e
Organism: Mus musculus
Protein name: C-type lectin domain family 2 member E

Receptors in cell-cell communication lists:
1. Klrb1 (Killer cell lectin-like receptor subfamily B member 1): listed by CellChatDB v2; CLEC signalling; cell-cell contact; PMID 24223577
2. Klrb1a (Killer cell lectin-like receptor subfamily B member 1A): listed by CellChatDB v2; CLEC signalling; cell-cell contact; PMID 24223577
3. Klrb1b (Killer cell lectin-like receptor subfamily B member 1B allele A): listed by CellChatDB v2; CLEC signalling; cell-cell contact; PMID 24223577
4. Klrb1c (Killer cell lectin-like receptor subfamily B member 1C): listed by CellChatDB v2; CLEC signalling; cell-cell contact; PMID 24223577
5. Klrb1f (Killer cell lectin-like receptor subfamily B member 1F): listed by CellChatDB v2; CLEC signalling; cell-cell contact; PMID 24223577